MNXR191705: reaction in the MetaNetX namespace

Reaction: UDP + a ganglioside GT1c (d18:1(4E)) = UDP-alpha-D-galactose + Ganglioside-GT2
Not balanced or not checked.

The same reaction in each source database:
- ModelSEED rxn46021: UDP-D-galactopyranose + Ganglioside-GT2 = UDP + Ganglioside-GT1c
